Enzyme: Transferred to 4.2.3.12
EC 4.6.1.10
Class: Lyases > Phosphorus-oxygen lyases > Phosphorus-oxygen lyases (only sub-subclass identified to date)

Comment
* Transferred entry: 6-pyruvoyltetrahydropterin synthase. Now EC 4.2.3.12, 6-pyruvoyltetrahydropterin synthase

History
* EC 4.6.1.10 created 1999, deleted 2000
